methane/ammonia monooxygenase subunit B
KEGG ortholog K10945
Symbol: pmoB-amoB

## Reactions catalysed
- Ammonia + Oxygen + Ubiquinol <=> Hydroxylamine + H2O + Ubiquinone (R00148)
- Methane + Hydroquinone + Oxygen <=> Methanol + Quinone + H2O (R09518)

## Pathways
- Methane metabolism (map00680)
- Nitrogen metabolism (map00910)
- Metabolic pathways (map01100)
- Microbial metabolism in diverse environments (map01120)
- Carbon metabolism (map01200)
- Nitrogen cycle (map01310)

## Modules
- Methane oxidation, methanotroph, methane => formaldehyde (M00174)
- Nitrification, ammonia => nitrite (M00528)
- Complete nitrification, comammox, ammonia => nitrite => nitrate (M00804)
- Nitrogen cycle (M01069)

## References
- Stolyar S et al. Role of multiple gene copies in particulate methane monooxygenase activity in the methane-oxidizing bacterium Methylococcus capsulatus Bath. Microbiology 145 ( Pt 5):1235-1244 (1999) doi:10.1099/13500872-145-5-1235
- Norton JM et al. Diversity of ammonia monooxygenase operon in autotrophic ammonia-oxidizing bacteria. Arch Microbiol 177:139-49 (2002) doi:10.1007/s00203-001-0369-z
